One lipid class (a kind of Ganglioside), from SwissLipids.
SMILES: [C@]1(O[C@]([C@@H]([C@H](C1)O)NC(C)=O)([C@@H]([C@H](O[C@]2(O[C@]([C@@H]([C@H](C2)O)NC(C)=O)([C@@H]([C@@H](CO)O)O)[H])C(=O)[O-])CO)O)[H])(O[C@H]3[C@H]([C@H](O[C@H]([C@@H]3O)O[C@@H]4[C@H]([C@H](O[C@@H]5[C@H](O[C@]6(O[C@]([C@@H]([C@H](C6)O)NC(C)=O)([C@@H]([C@H](O[C@]7(O[C@]([C@@H]([C@H](C7)O)NC(C)=O)([C@@H]([C@@H](CO)O[C@]8(O[C@]([C@@H]([C@H](C8)O)NC(C)=O)([C@@H]([C@@H](CO)O)O)[H])C(=O)[O-])O)[H])C(=O)[O-])CO)O)[H])C([O-])=O)[C@H]([C@H](O[C@@H]9[C@H](O[C@@H](OC[C@@H]([C@@H](*)O)NC(=O)*)[C@@H]([C@H]9O)O)CO)O[C@@H]5CO)O)O[C@H](CO)[C@@H]4O)NC(C)=O)CO)O)C([O-])=O

This is Ganglioside GP1c.